MED7 (mediator complex subunit 7)
Signalling relations curated in SPIKE. Organism: Homo sapiens.

- Interacts with: MED9 (Y2H) [PMID 17145710]; CDK19 (Y2H) [PMID 17145710]; ESR2 [PMID 11867769]; MED14 (Y2H) [PMID 17145710]; MED26 (Y2H) [PMID 17145710]; HNF4A [PMID 12101254]; MED29 (Y2H) [PMID 17145710]; MED10 (Y2H) [PMID 17145710]; HGS (IP) [PMID 16189514, 16713569]; BARHL1 (Y2H) [PMID 17145710, 17353931]; MED19 (Y2H) [PMID 17145710]; FXR2 (Y2H) [PMID 17145710, 17353931]; UBAC1 (Y2H) [PMID 17145710, 17353931]